A KEGG ortholog group

Pathways
Central carbon metabolism in cancer (map05230)

Diseases
Fatal infantile cardioencephalomyopathy (H01200)
Cytochrome c oxidase (COX) deficiency (H01368)
Myopia (H02041)

Functional classification
KEGG Orthology (KO) > Brite Hierarchies > Protein families: genetic information processing > Mitochondrial biogenesis
Mitochondrial biogenesis > Mitochondrial quality control factors > Mitochondrial respiratory chain complex assembly factors > Complex-IV assembly factors

Name of this ortholog: protein SCO2
KEGG ortholog K23755
Symbol: SCO2

Genes in model organisms
Homo sapiens (human): SCO2
Mus musculus (house mouse): Sco2
Danio rerio (zebrafish): sco2

References
Papadopoulou LC et al. Fatal infantile cardioencephalomyopathy with COX deficiency and mutations in SCO2, a COX assembly gene. Nat Genet 23:333-7 (1999) doi:10.1038/15513
